# Carbenicillin disodium (USP)
KEGG drug D02190
Also called: Carbenicillin sodium (JAN); Geopen (TN)

Properties
Formula: C17H16N2O6S. 2Na
Exact mass: 422.0524
Mol weight: 422.36

Efficacy
Antibacterial, Cell wall biosynthesis inhibitor

Targets
penicillin binding protein

Pathways of the targets
Peptidoglycan biosynthesis (ko00550)

Class
Antibacterial
DG01710  beta-Lactam antibiotic
DG01713  Penicillin skeleton group
DG01480  Penicillin
DG01780  Extended spectrum penicillin

Classification
Anatomical Therapeutic Chemical (ATC) classification > J ANTIINFECTIVES FOR SYSTEMIC USE > J01 ANTIBACTERIALS FOR SYSTEMIC USE > J01C BETA-LACTAM ANTIBACTERIALS, PENICILLINS > J01CA Penicillins with extended spectrum > J01CA03 Carbenicillin
Drug groups > Antibacterial > DG01710  beta-Lactam antibiotic > DG01713  Penicillin skeleton group > DG01480  Penicillin > DG00519  Carbenicillin
Drug groups > Antibacterial > DG01780  Extended spectrum penicillin > DG00519  Carbenicillin
Antimicrobials > Antibacterials > Cell wall biosynthesis inhibitor, beta-lactam > Extended spectrum penicillin

Comment
Same as: C13967
ATC code: J01CA03
Chemical structure group: DG00519

Cross-references
CAS: 4800-94-6
PubChem: 7849250
ChEBI: 34609
LigandBox: D02190
J-GLOBAL: J9.630J
